Cyclohexanols
Macaca mulatta, Comparative Toxicogenomics Database, MeSH D003511

Interactions in context:
- ADH1A protein binds to and results in increased metabolism of Cyclohexanols (PMID 1618764)
